RPL36A (Homo sapiens): relations recorded in Comparative Toxicogenomics Database
Gene-to-gene relations here were derived automatically, often by joining two papers through a shared chemical. They need not mean that one gene acts on the other.

RPL36A has its expression controlled by INS [PMID 28628672].
RPL36A has its state changed by AQP7 [PMID 11972053, 32406909]; AQP9 [PMID 11972053, 19341753, 32406909]; AS3MT [PMID 28537708, 32406909]; CTSL [PMID 23968587, 32406909]; GSTO1 [PMID 16930657, 32406909]; OGA; PNP [PMID 12928150, 19248796, 32406909]; SLCO1B1 [PMID 16479312, 32406909].
RPL36A is affected by (-)-epigallocatechin 3-gallate [PMID 31195006]; 17beta-estradiol [PMID 23019147]; 3-isobutyl-1-methyl-7H-xanthine [PMID 28628672]; 4,4'-sulfonyldiphenol [PMID 34186270]; Arsenic Trioxide [PMID 20458559]; Bisphenol B [PMID 34186270]; CD437 [PMID 12958071]; CGP 52608 [PMID 28238834]; Delta(9)-tetrahydrocannabinol [PMID 32103029]; N(alpha)-methyl-L-tryptophan [PMID 31054353]; acrolein [PMID 32699268]; all-trans-retinoic acid [PMID 21934132]; alpha-pinene [PMID 32699268]; amiodarone [PMID 19774075]; aristolochic acid A [PMID 33212167]; arsenite(3-) [PMID 32406909]; benzo[a]pyrene [PMID 27901495]; bisphenol A [PMID 29275510, 36851052]; bisphenol F [PMID 28628672, 34186270]; caffeine [PMID 31195006]; dexamethasone [PMID 28628672]; dicrotophos [PMID 28302478]; enzyme inhibitor [PMID 23301498]; indometacin [PMID 28628672]; lead(0) [PMID 28903495].
RPL36A is affected by ozone [PMID 32699268]; perfluorooctanoic acid [PMID 26879310]; ribonucleotide; sodium arsenite [PMID 33939924]; volatile organic compound [PMID 32699268].
RPL36A is in a complex with CAPRIN1; G3BP1; RORA.